# SNW1 (SNW domain containing 1)

Organism: Homo sapiens
Source: OmniPath curated transcription factor targets

Targets, with the resources that list them (3):
- VDR (vitamin D receptor): CollecTRI, TRRUST; PMID 15225769
- RARB (retinoic acid receptor beta): CollecTRI, TRRUST; PMID 19934264
- HES1 (hes family bHLH transcription factor 1): CollecTRI, TRRUST; PMID 15546612
